beta-lactamase (Class A) (EC 3.5.2.6): catalytic mechanism

The Class A Beta lactamase acts to hydrolyse the endocyclic amide bond of beta-lactam substrates in a two step mechanism: acylation (covalent attachment of the beta-lactam to an active site serine, Ser70), followed by deacylation. The TEM-type are the most prevalent beta-lactamases in enterobacteria and confer resistance to penicillins and cephalosporins in these species. TEM-3 and TEM-4 are capable of hydrolyzing cefotaxime and ceftazidime. TEM-5 is capable of hydrolysing ceftazidime. TEM-6 is capable of hydrolysing ceftazidime and aztreonam. TEM-8/CAZ-2, TEM-16/CAZ-7 and TEM-24/CAZ-6 are markedly active against ceftazidime. IRT-4 shows resistance to beta-lactamase inhibitors.
Reference protein: Beta-lactamase TEM, bla (P62593) of Escherichia coli
Reaction: beta-lactam (CHEBI:35627) + water (CHEBI:15377) => substituted beta-amino acids (CHEBI:33705)

Catalytic residues:
- Ser68 (Ser70 in PDB 1btl chain A, CATH 3.40.710.10): covalently attached, electrostatic stabiliser, hydrogen bond acceptor, hydrogen bond donor, nucleofuge, nucleophile, proton acceptor, proton donor
- Lys71 (Lys73 in PDB 1btl chain A, CATH 3.40.710.10): hydrogen bond acceptor, hydrogen bond donor, proton acceptor, proton donor
- Ser128 (Ser130 in PDB 1btl chain A, CATH 3.40.710.10): activator, electrostatic stabiliser, hydrogen bond acceptor, hydrogen bond donor, proton acceptor, proton donor
- Glu164 (Glu166 in PDB 1btl chain A, CATH 3.40.710.10): activator, electrostatic stabiliser, hydrogen bond acceptor, hydrogen bond donor, proton acceptor, proton donor
- Lys232 (Lys234 in PDB 1btl chain A, CATH 3.40.710.10): electrostatic stabiliser
- Ala235 (Ala237 in PDB 1btl chain A, CATH 3.40.710.10), main-N: electrostatic stabiliser, hydrogen bond donor
- Ser68 (Ser70 in PDB 1btl chain A, CATH 3.40.710.10), main-N: electrostatic stabiliser

Mechanism proposal 1 (rating 3 of 3): The beta-lactamase mechanism consists of two steps: acylation (covalent attachment of the beta-lactam to an active site serine, Ser70), followed by deacylation. The first step, base catalysed nucleophilic attack from Ser70 at the carbonyl carbon of the lactam occurs where activation of Ser70 by Glu166 and nucleophilic attack happen simultaneously. The protonation at lactam N(1) is catalysed within a hydrogen bonded cluster involving the 2-carboxylate group in the substrate, side chains Ser130, Lys234 and a exogenous solvent molecule. The nucleophilic Ser70 has been shown to approach the butterfly cadge beta-lactam structure from the exo face, its activity directed by interactions with the surrounding ion pairs.
Step 1. Glu166 deprotonates a conserved water molecule which in turn deprotonates the nucleophilic Ser70, initiating the nucleophilic addition onto the carbonyl carbon of the beta-lactam, forming a tetrahedral intermediate.
Step 2. The tetrahedral intermediate collapses, cleaving the C-N bond in the beta-lactam, the nitrogen deprotonates Ser130.
Step 3. Ser130 deprotonates water, which in turn deprotonates Glu166.
Step 4. Glu166 deprotonates water, which initiates a nucleophilic addition at the carbonyl carbon, forming a new tetrahedral intermediate.
Step 5. The tetrahedral intermediate collapses, cleaving the acyl-enzyme bond and liberating Ser70, which in turn deprotonates the Glu166.
Chemical components: bimolecular nucleophilic addition, enzyme-substrate complex formation, intermediate terminated, overall product formed, native state of enzyme regenerated, enzyme-substrate complex cleavage, unimolecular elimination by the conjugate base, intermediate collapse, overall reactant used, intermediate formation, proton transfer
References: Identification of Glu166 as the General Base in the Acylation Reaction of Class A β-Lactamases through QM/MM Modeling (PMID:12904016); Mechanism of acyl transfer by the class A serineβ-lactamase ofStreptomyces albusG (PMID:1930139); Molecular structure of the acyl-enzyme intermediate in β-lactam hydrolysis at 1.7 Å resolution (PMID:1436034); Structure and Kinetics of the β-Lactamase Mutants S70A and K73H fromStaphylococcus aureusPC1†,‡ (PMID:8823158); The Acylation Mechanism of CTX-M β-Lactamase at 0.88 Å Resolution (PMID:17408273); doi:10.1016/s0022-2836(03)00210-9; doi:10.1042/bj3300581; Role of Protein Flexibility in Enzymatic Catalysis: Quantum Mechanical−Molecular Mechanical Study of the Deacylation Reaction in Class A β-Lactamases (PMID:11853460); doi:10.1074/jbc.272.9.5438; Protonation of the beta -lactam nitrogen is the trigger event in the catalytic action of class A beta -lactamases (PMID:10716727); Molecular mechanisms of antibiotic resistance: QM/MM modelling of deacylation in a class A β-lactamase (PMID:16391762); The catalytic mechanism of beta-lactamases: NMR titration of an active-site lysine residue of the TEM-1 enzyme. (PMID:8700829)

Mechanism proposal 2 (rating 1 of 3): The beta-lactamase mechanism consists of two steps: acylation (covalent attachment of the beta-lactam to an active site serine, Ser70), followed by deacylation. In the first step, a base catalysed nucleophilic attack from Ser70 at the carbonyl carbon of the beta-lactam occurs, where activation of Ser70 by Lys73 and nucleophilic attack happen simultaneously. The protonation at lactam N(1) is catalysed within a hydrogen bonded cluster involving the 2-carboxylate group in the substrate, side chains Ser130, Lys234 and a exogenous solvent molecule. The nucleophilic Ser70 has been shown to approach the butterfly cadge beta-lactam structure from the exo face, its activity directed by interactions with the surrounding ion pairs.
Step 1. Lys73 deprotonates Ser70, which initiates a nucleophilic addition onto the carbonyl carbon of the beta-lactam, forming a tetrahedral intermediate.
Step 2. The tetrahedral intermediate collapses, cleaving the C-N bond in the beta-lactam, the nitrogen deprotonates Ser130.
Step 3. Ser130 deprotonates Lys73.
Step 4. Glu166 deprotonates water, which initiates a nucleophilic addition at the carbonyl carbon, forming a new tetrahedral intermediate.
Step 5. The tetrahedral intermediate collapses, cleaving the acyl-enzyme bond and liberating Ser70, which in turn deprotonates the Glu166.
Chemical components: bimolecular nucleophilic addition, enzyme-substrate complex formation, intermediate terminated, overall product formed, native state of enzyme regenerated, enzyme-substrate complex cleavage, unimolecular elimination by the conjugate base, intermediate collapse, overall reactant used, intermediate formation, proton transfer
References: Identification of Glu166 as the General Base in the Acylation Reaction of Class A β-Lactamases through QM/MM Modeling (PMID:12904016); Protonation of the beta -lactam nitrogen is the trigger event in the catalytic action of class A beta -lactamases (PMID:10716727); Crystal Structure of an Acylation Transition-State Analog of the TEM-1 β-Lactamase. Mechanistic Implications for Class A β-Lactamases† (PMID:9485412); Role of Protein Flexibility in Enzymatic Catalysis: Quantum Mechanical−Molecular Mechanical Study of the Deacylation Reaction in Class A β-Lactamases (PMID:11853460); doi:10.1039/a908264f; Insights into Class D β-Lactamases Are Revealed by the Crystal Structure of the OXA10 Enzyme from Pseudomonas aeruginosa (PMID:11188693); QM/MM simulations as an assay for carbapenemase activity in class A β-lactamases. (PMID:25321894)
